Dioxins
organism not stated, Comparative Toxicogenomics Database, MeSH D004147

Interactions in context:
- AHR protein affects the susceptibility to Dioxins (PMID 17020875)
- Dioxins binds to and affects the activity of AHR protein (PMID 20435334)

Effects on cell and tissue processes:
- Dioxins affects epigenetic regulation of gene expression (PMID 23869203)
